# glioma

Organism: Mus musculus
Source: PhosphoSitePlus disease-associated sites

Proteins with increased modification (1):
- Olig2 (oligodendrocyte transcription factor 2): S13-p increased; S10-p increased; S14-p increased; PMID 28355568

Proteins with other changes (1):
- Cdkn1a (cyclin dependent kinase inhibitor 1A): Y76-p  (PDGF induced glioma in mice); PMID 23007395
